# UROTENSIN signalling
Organism: Mus musculus
Source: CellChatDB v2

Ligand -> receptor pairs (+ joins subunits):
1. Uts2b -> Uts2r (secreted signaling; PMID 31556942)
2. Uts2b -> Sstr5 (secreted signaling; PMID 31556942)

Ligand-side genes: Uts2b (Urotensin-2B)
Receptor genes: Sstr5 (Somatostatin receptor type 5); Uts2r (Urotensin-2 receptor)